Pathway figure: Exosomes in Ageing and Motor Neurone Disease: Biogenesis, Uptake Mechanisms, Modifications in Disease and Uses in the Development of Biomarkers and Therapeutics
Paper: Exosomes in Ageing and Motor Neurone Disease: Biogenesis, Uptake Mechanisms, Modifications in Disease and Uses in the Development of Biomarkers and Therapeutics. Ekene Anakor, et al. Cells. 2021 Nov;10(11):2930. PMC8616058, F2

Caption: Exosome and recipient cell communication. Schematic diagram summarizing exosome–cell interactions. Once secreted into the extracellular space, exosomes mediate cellular responses via distinct pathways. Exosomes are described as messengers carrying functional cargo that can alter the physiology of the targeted cell once internalized. However, exosome uptake and/or direct contact with the targeted cell to mediate cell–exosome communication are not always required. Indirect interaction between secreted vesicles and cells is possible through soluble ligand signalling. Exosomes carry transmembrane proteins on their surface, accessible for cleavage by proteases to produce soluble forms of proteins that interact with specific receptors on the plasma membrane of recipient cells. Upon reaching the intended recipient cell, exosomes can dock at the plasma membrane. Following the anchorage of the vesicles, the activation of multiple distinct intercellular signalling pathways might occur via ligand/receptor interaction, also known as juxtacrine signalling. Most studies, however, describe the internalization of exosomes by the recipient cells. Exosome uptake involves several mechanisms of endocytosis including: (1) clathrin-dependent mechanism, (2) caveolin-mediated endocytosis, (3) macropinocytosis, (4) phagocytosis, and (5) lipid-raft dependent endocytosis. To release their content into the cytoplasm, secreted exosomes can directly fuse with the plasma membrane. The vesicle–cell interaction generates distinct cellular responses. Communication mediated by ligand signalling, Juxtacrine signalling or direct fusion with the plasma membrane possibly results in intercellular signalling pathway activation. On the other hand, once endocytosed by the cells, exosomal contents are systematically released to the endocytic compartments and are more likely to undergo degradation via fusion of endosomes with lysosomes. Some vesicles, however, have been described to escape degradation by back fusion of the exosomes containing MVB with the PM or by transport of exosomes towards the Golgi apparatus. MVB: Multivesicular bodies.
